Flow chart of the DARPP-32-CaN pathway in the Cys311 variant of DRD2
Differential protein expression of DARPP-32 versus Calcineurin in the prefrontal cortex and nucleus accumbens in schizophrenia and bipolar disorder. Yasuto Kunii, et al. Sci Rep. 2019;9:14877. PMC6796065, Figure 5

Flow chart of the DARPP-32-CaN pathway in the Cys311 variant of DRD2. The disturbance of DRD2 desensitization can prolong dopamine-induced DRD2-mediated signaling and accelerate the following processes; PLC activation, IP3 release, and Ca2+ release from the endoplasmic reticulum. As a result, increased intracellular Ca2+ activates CaN. The activated CaN can then promote PP1 activation through the dephosphorylation of DARPP-32. Dephosphorylation of CREB may then be promoted in the brains carrying the Cys311 variant of DRD2. Since the ChIP analysis showed that CREB binds upstream of several CaN genes, dephosphorylation of CREB may decrease CaN expression. DRD2, dopamine D2 receptor; PLC, phospholipase C; IP3, Inositol trisphosphate; CaN, calcineurin;PPI,;CREB, cAMP response element-binding protein; ChIP, Chromatin immunoprecipitation.

Automatic matches of the figure's words to Homo sapiens gene names (unchecked): CA2, CREB1, ATF2, CREM, CREB3L4, ATF1, CREB3L2, CREB3L3, CREB5, PPP1R1B, DRD2, CREB3L1, CREB3
